MNXR195155: laccase

Reaction: 1,2,3-trihydroxybenzene + O2 = Acceptor + 2 H2O
Not balanced or not checked.
EC numbers: 1.10.3.2 (laccase)

The same reaction in each source database:
- SABIO-RK 15769: O2 + 1,2,3-Trihydroxybenzene = 2 H2O + Oxidized donor
